# 2-methylcitrate dehydratase (2-methyl-trans-aconitate-forming)
EC 4.2.1.117
Class: Lyases > Carbon-oxygen lyases > Hydro-lyases
Systematic name: (2S,3S)-2-hydroxybutane-1,2,3-tricarboxylate hydro-lyase (2-methyl-trans-aconitate-forming)

Reaction
(2S,3S)-2-methylcitrate = 2-methyl-trans-aconitate + H2O

Reactions in KEGG
2-Methylcitrate <=> 2-Methyl-trans-aconitate + H2O (R11263)

Substrates
(2S,3S)-2-methylcitrate

Products
2-methyl-trans-aconitate; H2O

Pathways
Propanoate metabolism (map00640)
Metabolic pathways (map01100)
Microbial metabolism in diverse environments (map01120)

Comment
Catalyses the dehydration of (2S,3S)-2-methylcitrate, forming the trans isomer of 2-methyl-aconitate (unlike EC 4.2.1.79, which forms only the cis isomer). Part of a propionate degradation pathway. The enzyme from Shewanella oneidensis can also accept citrate and cis-aconitate, but activity with (2S,3S)-2-methylcitrate was approximately 2.5-fold higher. 2-methylisocitrate and isocitrate were not substrates [1]. An iron-sulfur protein.

Orthologs
2-methylcitrate dehydratase (2-methyl-trans-aconitate forming) (acnD, K20455)

History
EC 4.2.1.117 created 2009

References
Grimek TL and Escalante-Semerena JC. The acnD genes of Shewenella oneidensis and Vibrio cholerae encode a new Fe/S-dependent 2-methylcitrate dehydratase enzyme that requires prpF function in vivo. J Bacteriol 186:454-62 (2004) PMID:14702315
